Caption: Schematic diagram of the biosynthesis pathway of various antibiotics. Metabolites are represented as squares, with names labeled above the squares. The values within the squares indicate the fold change of metabolites between the L and H-groups, where positive values signify increased metabolite levels in the H-group, and the direction of arrows indicates metabolic pathways. Some intermediate metabolites are omitted from the display. White squares represent metabolites that did not reach the differential level. A The biosynthesis pathway of various antibiotics. B The biosynthesis pathway for neomycin, kanamycin, and gentamicin
Paper: Multi-omics integration to elucidate the antibacterial mechanism of Streptomyces sp. strain PBSH9. Feng Wang, et al. BMC Microbiol. 2026;26(NA). PMC12973546, F4
Pathway figure: Biosynthesis pathway of various antibiotics
